Reaction: NADP+ + L-Malate <-> H+ + NADPH + Oxaloacetate (SABIO-RK)

Corynebacterium glutamicum: malate dehydrogenase (EC 1.1.1.37).
  L-Malate + NADP+ => Oxaloacetate + NADPH + H+; pH 9, 20 °C; concentration(NADP+) 0.002 M, concentration(L-Malate) 0.005 M, kcat 23 s^-1
Corynebacterium glutamicum: malate dehydrogenase (EC 1.1.1.37), mdh (Q8NN33). Source: Purification and characterization of malate dehydrogenase from Corynebacterium glutamicum (PMID 16233457).
  H+ + Oxaloacetate + NADPH => L-Malate + NADP+; pH 6.5, 20 °C; concentration(NADPH) 0.0002 M, Km(NADPH) 0.00025 M, kcat/Km(NADPH) 1.12e+06 M^-1 s^-1, kcat 280 s^-1, concentration(Oxaloacetate) 0 to 0.002 M
  NADPH + H+ + Oxaloacetate => NADP+ + L-Malate; pH 6.5, 20 °C; Km(Oxaloacetate) 0.00055 M, kcat/Km(Oxaloacetate) 2.7e+05 M^-1 s^-1, kcat 150 s^-1, concentration(Oxaloacetate) 0 to 0.002 M, concentration(NADPH) 0.0002 M
Glycine max: malate dehydrogenase (NADP+) (EC 1.1.1.82).
  NADPH + Oxaloacetate + H+ => L-Malate + NADP+; rate law Hill Cooperativity; pH 7.9, 30 °C; concentration(Oxaloacetate) 0.05 M, concentration(NADPH) 0 to 0.05 M, S_half(NADPH) 2.19e-05 M, Hill coefficient(NADPH) 1.23, concentration(Reduced thioredoxin) 0.0028 mg/ml, Vmax 3.667e-06 mol s^-1 g^-1
Glycine max: malate dehydrogenase (NADP+) (EC 1.1.1.82). Source: Kinetic evidence for protein complexes between thioredoxin and NADP-malate dehydrogenase and presence of a thioredoxin binding site at the N-terminus of the enzyme (PMID 8856084).
  H+ + Oxaloacetate + NADPH => NADP+ + L-Malate; tissue leaf; activated by Reduced thioredoxin; rate law Hill Cooperativity; pH 7.9, 30 °C; S_half(Reduced thioredoxin) 8e-08 M, concentration(NADPH) 0.05 M, Vmax 2.7e-05 mol s^-1 g^-1, concentration(Reduced thioredoxin) 0 to 0.01 mg/ml, Hill coefficient(Reduced thioredoxin) 1.31, concentration(Oxaloacetate) 0.05 M
  NADPH + Oxaloacetate + H+ => NADP+ + L-Malate; tissue leaf; activated by Reduced thioredoxin; rate law Hill Cooperativity; pH 7.9, 30 °C; S_half(Reduced thioredoxin) 3.6e-07 M, Vmax 1.017e-05 mol s^-1 g^-1, concentration(NADPH) 0.05 M, concentration(Reduced thioredoxin) 0 to 0.01 mg/ml, Hill coefficient(Reduced thioredoxin) 1.92, concentration(Oxaloacetate) 0.05 M
  Oxaloacetate + H+ + NADPH => NADP+ + L-Malate; tissue leaf; activated by Reduced thioredoxin; rate law Hill Cooperativity; pH 7.9, 30 °C; concentration(Reduced thioredoxin) 0 to 0.01 mg/ml, concentration(NADPH) 0.05 M, concentration(Oxaloacetate) 0.05 M, Hill coefficient(Reduced thioredoxin) 1.14, Vmax 1.667e-05 mol s^-1 g^-1, S_half(Reduced thioredoxin) 9.6e-07 M
  Oxaloacetate + NADPH + H+ => NADP+ + L-Malate; tissue leaf; activated by Reduced thioredoxin; rate law Hill Cooperativity; pH 7.9, 30 °C; Vmax 7e-06 mol s^-1 g^-1, S_half(Reduced thioredoxin) 1.4e-07 M, Hill coefficient(Reduced thioredoxin) 2.97, concentration(NADPH) 0.05 M, concentration(Reduced thioredoxin) 0 to 0.01 mg/ml, concentration(Oxaloacetate) 0.05 M
  NADPH + Oxaloacetate + H+ => NADP+ + L-Malate; tissue leaf; activated by Reduced thioredoxin; rate law Hill Cooperativity; pH 7.9, 30 °C; S_half(Reduced thioredoxin) 1.3e-07 M, Hill coefficient(Reduced thioredoxin) 1.86, concentration(NADPH) 0.05 M, concentration(Reduced thioredoxin) 0 to 0.01 mg/ml, concentration(Oxaloacetate) 0.05 M, Vmax 6.167e-06 mol s^-1 g^-1
  H+ + NADPH + Oxaloacetate => NADP+ + L-Malate; tissue leaf; activated by Reduced thioredoxin; rate law Hill Cooperativity; pH 7.9, 30 °C; concentration(NADPH) 0.05 M, Vmax 2.5e-06 mol s^-1 g^-1, Hill coefficient(Oxaloacetate) 1.4, concentration(Oxaloacetate) 0 to 0.05 M, concentration(Reduced thioredoxin) 0.0022 mg/ml, S_half(Oxaloacetate) 2.46e-05 M
  H+ + Oxaloacetate + NADPH => L-Malate + NADP+; tissue leaf; activated by Reduced thioredoxin; rate law Hill Cooperativity; pH 7.9, 30 °C; concentration(Oxaloacetate) 0 to 0.05 M, S_half(Oxaloacetate) 4.79e-05 M, concentration(Reduced thioredoxin) 0.0055 mg/ml, concentration(NADPH) 0.05 M, Vmax 7.5e-06 mol s^-1 g^-1, Hill coefficient(Oxaloacetate) 1.08
  Oxaloacetate + NADPH + H+ => L-Malate + NADP+; tissue leaf; activated by Reduced thioredoxin; rate law Hill Cooperativity; pH 7.9, 30 °C; S_half(Oxaloacetate) 2.61e-05 M, concentration(Oxaloacetate) 0 to 0.05 M, Vmax 1.667e-06 mol s^-1 g^-1, Hill coefficient(Oxaloacetate) 1.08, concentration(Reduced thioredoxin) 0.0022 mg/ml, concentration(NADPH) 0.05 M
  H+ + NADPH + Oxaloacetate => NADP+ + L-Malate; tissue leaf; activated by Reduced thioredoxin; rate law Hill Cooperativity; pH 7.9, 30 °C; concentration(NADPH) 0.05 M, concentration(Reduced thioredoxin) 0.0055 mg/ml, Hill coefficient(Oxaloacetate) 1.81, Vmax 3.167e-06 mol s^-1 g^-1, concentration(Oxaloacetate) 0 to 0.05 M, S_half(Oxaloacetate) 1.16e-05 M
  H+ + Oxaloacetate + NADPH => L-Malate + NADP+; tissue leaf; activated by Reduced thioredoxin; rate law Hill Cooperativity; pH 7.9, 30 °C; Vmax 2.833e-06 mol s^-1 g^-1, concentration(Oxaloacetate) 0 to 0.05 M, S_half(Oxaloacetate) 1.15e-05 M, concentration(Reduced thioredoxin) 0.0028 mg/ml, concentration(NADPH) 0.05 M, Hill coefficient(Oxaloacetate) 1.14
  Oxaloacetate + H+ + NADPH => NADP+ + L-Malate; tissue leaf; activated by Reduced thioredoxin; rate law Hill Cooperativity; pH 7.9, 30 °C; Hill coefficient(Oxaloacetate) 1.33, Vmax 5e-06 mol s^-1 g^-1, concentration(Reduced thioredoxin) 0.0055 mg/ml, concentration(Oxaloacetate) 0 to 0.05 M, concentration(NADPH) 0.05 M, S_half(Oxaloacetate) 1.73e-05 M
  H+ + NADPH + Oxaloacetate => L-Malate + NADP+; tissue leaf; activated by Reduced thioredoxin; rate law Hill Cooperativity; pH 7.9, 30 °C; concentration(Reduced thioredoxin) 0.0028 mg/ml, concentration(Oxaloacetate) 0 to 0.05 M, Hill coefficient(Oxaloacetate) 1.25, S_half(Oxaloacetate) 5.01e-06 M, concentration(NADPH) 0.05 M, Vmax 4.167e-06 mol s^-1 g^-1
  NADPH + H+ + Oxaloacetate => NADP+ + L-Malate; tissue leaf; activated by Reduced thioredoxin; rate law Hill Cooperativity; pH 7.9, 30 °C; concentration(Oxaloacetate) 0.05 M, concentration(NADPH) 0 to 0.05 M, Hill coefficient(NADPH) 1, Vmax 1.25e-05 mol s^-1 g^-1, S_half(NADPH) 2.96e-05 M, concentration(Reduced thioredoxin) 0.0022 mg/ml
  Oxaloacetate + NADPH + H+ => L-Malate + NADP+; tissue leaf; activated by Reduced thioredoxin; rate law Hill Cooperativity; pH 7.9, 30 °C; Hill coefficient(NADPH) 1.42, Vmax 1.183e-05 mol s^-1 g^-1, concentration(Reduced thioredoxin) 0.0055 mg/ml, concentration(Oxaloacetate) 0.05 M, concentration(NADPH) 0 to 0.05 M, S_half(NADPH) 1.9e-05 M
  Oxaloacetate + H+ + NADPH => L-Malate + NADP+; tissue leaf; activated by Reduced thioredoxin; rate law Hill Cooperativity; pH 7.9, 30 °C; Hill coefficient(NADPH) 0.9, concentration(NADPH) 0 to 0.05 M, Vmax 2.333e-06 mol s^-1 g^-1, S_half(NADPH) 1.38e-05 M, concentration(Oxaloacetate) 0.05 M, concentration(Reduced thioredoxin) 0.003 mg/ml
  NADPH + H+ + Oxaloacetate => L-Malate + NADP+; tissue leaf; activated by Reduced thioredoxin; rate law Hill Cooperativity; pH 7.9, 30 °C; Vmax 4e-06 mol s^-1 g^-1, concentration(Reduced thioredoxin) 0.0055 mg/ml, concentration(Oxaloacetate) 0.05 M, Hill coefficient(NADPH) 1.1, S_half(NADPH) 2.5e-05 M, concentration(NADPH) 0 to 0.05 M
  NADPH + Oxaloacetate + H+ => NADP+ + L-Malate; tissue leaf; activated by Reduced thioredoxin; rate law Hill Cooperativity; pH 7.9, 30 °C; concentration(Reduced thioredoxin) 0.0055 mg/ml, concentration(NADPH) 0 to 0.05 M, concentration(Oxaloacetate) 0.05 M, Hill coefficient(NADPH) 1.05, Vmax 5.167e-06 mol s^-1 g^-1, S_half(NADPH) 1.64e-05 M
  Oxaloacetate + H+ + NADPH => L-Malate + NADP+; tissue leaf; activated by Reduced thioredoxin; rate law Hill Cooperativity; pH 7.9, 30 °C; concentration(Reduced thioredoxin) 0.0028 mg/ml, concentration(NADPH) 0 to 0.05 M, Hill coefficient(NADPH) 0.14, S_half(NADPH) 8.79e-05 M, Vmax 2.667e-06 mol s^-1 g^-1, concentration(Oxaloacetate) 0.05 M
Glycine max: malate dehydrogenase (NADP+) (EC 1.1.1.82), P07591. Source: Kinetic evidence for protein complexes between thioredoxin and NADP-malate dehydrogenase and presence of a thioredoxin binding site at the N-terminus of the enzyme (PMID 8856084).
  NADPH + Oxaloacetate + H+ => L-Malate + NADP+; tissue leaf; activated by Reduced thioredoxin; rate law Hill Cooperativity; pH 7.9, 30 °C; S_half(Reduced thioredoxin) 1.2e-07 M, Hill coefficient(Reduced thioredoxin) 1.04, concentration(Reduced thioredoxin) 0 to 0.025 mg/ml, concentration(Oxaloacetate) 0.05 M, Vmax 1.567e-05 mol s^-1 g^-1, concentration(NADPH) 0.05 M
  NADPH + H+ + Oxaloacetate => L-Malate + NADP+; tissue leaf; activated by Reduced thioredoxin; rate law Hill Cooperativity; pH 7.9, 30 °C; concentration(Oxaloacetate) 0 to 0.05 M, concentration(Reduced thioredoxin) 0.0022 mg/ml, Vmax 1.633e-05 mol s^-1 g^-1, S_half(Oxaloacetate) 2.59e-05 M, Hill coefficient(Oxaloacetate) 1.28, concentration(NADPH) 0.05 M
  H+ + Oxaloacetate + NADPH => L-Malate + NADP+; tissue leaf; activated by Reduced thioredoxin; rate law Hill Cooperativity; pH 7.9, 30 °C; concentration(Oxaloacetate) 0 to 0.05 M, S_half(Oxaloacetate) 2.13e-05 M, concentration(Reduced thioredoxin) 0.0067 mg/ml, Hill coefficient(Oxaloacetate) 1.37, concentration(NADPH) 0.05 M, Vmax 1.967e-05 mol s^-1 g^-1
  Oxaloacetate + NADPH + H+ => NADP+ + L-Malate; tissue leaf; activated by Reduced thioredoxin; rate law Hill Cooperativity; pH 7.9, 30 °C; S_half(NADPH) 9.78e-06 M, Hill coefficient(NADPH) 1.56, Vmax 1.083e-05 mol s^-1 g^-1, concentration(Oxaloacetate) 0.05 M, concentration(Reduced thioredoxin) 0.0022 mg/ml, concentration(NADPH) 0 to 0.05 M
  Oxaloacetate + H+ + NADPH => NADP+ + L-Malate; tissue leaf; activated by Reduced thioredoxin; rate law Hill Cooperativity; pH 7.9, 30 °C; concentration(Oxaloacetate) 0.05 M, concentration(Reduced thioredoxin) 0.0067 mg/ml, Vmax 0.0001535 mol s^-1 g^-1, S_half(NADPH) 1.2e-05 M, concentration(NADPH) 0 to 0.05 M, Hill coefficient(NADPH) 1.2
Glycine max: malate dehydrogenase (NADP+) (EC 1.1.1.82), P09856. Source: Kinetic evidence for protein complexes between thioredoxin and NADP-malate dehydrogenase and presence of a thioredoxin binding site at the N-terminus of the enzyme (PMID 8856084).
  H+ + NADPH + Oxaloacetate => NADP+ + L-Malate; tissue leaf; activated by Reduced thioredoxin; rate law Hill Cooperativity; pH 7.9, 30 °C; concentration(NADPH) 0.05 M, Hill coefficient(Reduced thioredoxin) 1.9, concentration(Oxaloacetate) 0.05 M, concentration(Reduced thioredoxin) 0 to 0.025 mg/ml, Vmax 2.133e-05 mol s^-1 g^-1, S_half(Reduced thioredoxin) 1.6e-07 M
  H+ + Oxaloacetate + NADPH => NADP+ + L-Malate; tissue leaf; activated by Reduced thioredoxin; rate law Hill Cooperativity; pH 7.9, 30 °C; Hill coefficient(Oxaloacetate) 1.57, concentration(Oxaloacetate) 0 to 0.05 M, concentration(Reduced thioredoxin) 0.0022 mg/ml, Vmax 1.167e-05 mol s^-1 g^-1, S_half(Oxaloacetate) 1.98e-05 M, concentration(NADPH) 0.05 M
  Oxaloacetate + NADPH + H+ => L-Malate + NADP+; tissue leaf; activated by Reduced thioredoxin; rate law Hill Cooperativity; pH 7.9, 30 °C; S_half(Oxaloacetate) 2.33e-05 M, concentration(Reduced thioredoxin) 0.0067 mg/ml, Hill coefficient(Oxaloacetate) 1.83, concentration(NADPH) 0.05 M, Vmax 1.8e-05 mol s^-1 g^-1, concentration(Oxaloacetate) 0 to 0.05 M
  H+ + Oxaloacetate + NADPH => NADP+ + L-Malate; tissue leaf; activated by Reduced thioredoxin; rate law Hill Cooperativity; pH 7.9, 30 °C; concentration(Oxaloacetate) 0.05 M, Hill coefficient(NADPH) 1.18, concentration(NADPH) 0 to 0.05 M, concentration(Reduced thioredoxin) 0.0022 mg/ml, Vmax 8.167e-06 mol s^-1 g^-1, S_half(NADPH) 1.68e-05 M
  NADPH + Oxaloacetate + H+ => NADP+ + L-Malate; tissue leaf; activated by Reduced thioredoxin; rate law Hill Cooperativity; pH 7.9, 30 °C; concentration(Oxaloacetate) 0.05 M, concentration(NADPH) 0 to 0.05 M, S_half(NADPH) 1.59e-05 M, Vmax 1.267e-05 mol s^-1 g^-1, Hill coefficient(NADPH) 1.47, concentration(Reduced thioredoxin) 0.0067 mg/ml
Methanocaldococcus jannaschii: malate dehydrogenase (NADP+) (EC 1.1.1.82), comC (Q58820). Source: Identification of an Archaeal 2-Hydroxy Acid Dehydrogenase Catalyzing Reactions Involved in Coenzyme Biosynthesis in Methanoarchaea (PMID 10850983).
  Oxaloacetate + NADPH => NADP+ + L-Malate; rate law Michaelis-Menten; recombinant; pH 8, 70 °C; concentration(NADPH) 0.0003 M, Vmax 0.0006333 ± 6e-05 mol s^-1 g^-1, concentration(Oxaloacetate) 0 to 0.008 M, Vmax/Km(Oxaloacetate) 116.7 s^-1 g^-1, Km(Oxaloacetate) 0.00532 ± 0.001 M
  NADP+ + L-Malate => NADPH + H+ + Oxaloacetate; rate law Michaelis-Menten; recombinant; pH 9.5, 70 °C; Km(L-Malate) 3e-05 ± 4e-06 M, Vmax/Km(L-Malate) 950 s^-1 g^-1, concentration(L-Malate) 0 to 0.008 M, concentration(NADP+) 0.001 M, Vmax 3.333e-05 ± 6.667e-07 mol s^-1 g^-1
Methanocaldococcus jannaschii: malate dehydrogenase (NADP+) (EC 1.1.1.82), mdh (Q60176). Source: Identification of an Archaeal 2-Hydroxy Acid Dehydrogenase Catalyzing Reactions Involved in Coenzyme Biosynthesis in Methanoarchaea (PMID 10850983).
  NADPH + Oxaloacetate => L-Malate + NADP+; rate law Michaelis-Menten; recombinant; pH 8, 70 °C; Km(Oxaloacetate) 0.0003 ± 3e-05 M, concentration(NADPH) 0.0003 M, Vmax 0.0008167 ± 2.5e-05 mol s^-1 g^-1, concentration(Oxaloacetate) 0 to 0.008 M, Vmax/Km(Oxaloacetate) 2667 s^-1 g^-1
  NADP+ + L-Malate => Oxaloacetate + H+ + NADPH; rate law Michaelis-Menten; recombinant; pH 9.5, 70 °C; Km(L-Malate) 2.5e-05 ± 5e-06 M, concentration(NADP+) 0.001 M, concentration(L-Malate) 0 to 0.008 M, Vmax/Km(L-Malate) 1833 s^-1 g^-1, Vmax 5e-05 mol s^-1 g^-1
Methanothermobacter thermautotrophicus: malate dehydrogenase [NAD(P)+] (EC 1.1.1.299), mdh (D9PVI7). Source: Two malate dehydrogenases in Methanobacterium thermoautotrophicum (PMID 9639601).
  NADPH + Oxaloacetate + H+ => L-Malate + NADP+; pH 7.6, 60 °C; Km(NADPH) 2e-05 M, concentration(Oxaloacetate) 0.0004 M
  Oxaloacetate + NADPH + H+ => L-Malate + NADP+; pH 7.6, 60 °C; concentration(NADPH) 0.0002 M, Km(Oxaloacetate) 3e-05 M
Methanothermus fervidus: malate dehydrogenase (NADP+) (EC 1.1.1.82), mdh (P16142). Source: Identification of an Archaeal 2-Hydroxy Acid Dehydrogenase Catalyzing Reactions Involved in Coenzyme Biosynthesis in Methanoarchaea (PMID 10850983).
  NADPH + Oxaloacetate => L-Malate + NADP+; rate law Michaelis-Menten; recombinant; pH 8, 70 °C; concentration(NADPH) 0.0003 M, Vmax 0.0005667 ± 4.667e-05 mol s^-1 g^-1, Vmax/Km(Oxaloacetate) 600 s^-1 g^-1, Km(Oxaloacetate) 0.00095 ± 0.0002 M, concentration(Oxaloacetate) 0 to 0.008 M
Pisum sativum: malate dehydrogenase (NADP+) (EC 1.1.1.82), P21528. Source: Limited proteolysis of inactive tetrameric chloroplast NADP-malate dehydrogenase produces active dimers (PMID 3341764).
  NADPH + Oxaloacetate + H+ => L-Malate + NADP+; tissue shoot; pH 8, 25 °C; concentration(Oxaloacetate) 0 to 0.01 M, concentration(NADPH) 0.0002 M, Km(Oxaloacetate) 0.0012 M, Km(NADPH) 4.6e-05 M, Vmax 0.001667 katal g^-1
  H+ + NADPH + Oxaloacetate => NADP+ + L-Malate; tissue shoot; pH 8, 25 °C; Vmax 0.02 katal g^-1, Km(NADPH) 8.9e-05 M, concentration(Oxaloacetate) 0 to 0.002 M, Km(Oxaloacetate) 4.2e-05 M, concentration(NADPH) 0.0002 M
Pisum sativum: malate dehydrogenase (NADP+) (EC 1.1.1.82), P21528. Source: Determination of the regulatory disulfide bonds of NADP-dependent malate dehydrogenase from Pisum sativum by site-directed mutagenesis (PMID 9348107).
  Oxaloacetate + H+ + NADPH => NADP+ + L-Malate; recombinant; pH 8, 25 °C; concentration(NADPH) 0.0002 M, concentration(unknown compound) 0.0001 mg/ml, specific enz. activity 0.006333 katal g^-1, concentration(Oxaloacetate) 0.001 M, Km(NADPH) 2.8e-05 M, Km(Oxaloacetate) 2.7e-05 M
  H+ + NADPH + Oxaloacetate => NADP+ + L-Malate
  Oxaloacetate + NADPH + H+ => NADP+ + L-Malate
  NADPH + Oxaloacetate + H+ => L-Malate + NADP+
  NADPH + Oxaloacetate + H+ => NADP+ + L-Malate
  Oxaloacetate + H+ + NADPH => NADP+ + L-Malate
  H+ + Oxaloacetate + NADPH => L-Malate + NADP+
  Oxaloacetate + NADPH + H+ => L-Malate + NADP+
  Oxaloacetate + H+ + NADPH => L-Malate + NADP+
  H+ + NADPH + Oxaloacetate => L-Malate + NADP+
  H+ + Oxaloacetate + NADPH => NADP+ + L-Malate
Sorghum bicolor: malate dehydrogenase (NADP+) (EC 1.1.1.82).
  Oxaloacetate + NADPH + H+ => L-Malate + NADP+; recombinant; pH 7.9, 30 °C; Km(NADPH) 5e-05 M, concentration(Oxaloacetate) 0 to 0.00078 M, kcat 600 s^-1, concentration(NADPH) 0 to 0.00014 M, Km(Oxaloacetate) 3e-05 M
Sorghum bicolor: malate dehydrogenase (NADP+) (EC 1.1.1.82). Source: The catalytic site of chloroplastic NADP-dependent malate dehydrogenase contains a His/Asp pair (PMID 8665917).
  Oxaloacetate + NADPH + H+ => NADP+ + L-Malate; tissue leaf; activated by Reduced thioredoxin; recombinant; pH 7.9, 30 °C; concentration(Oxaloacetate) 3e-05 to 0.00019 M, specific enz. activity 0.0181 katal g^-1, kcat/Km(Oxaloacetate) 3800 M^-1 s^-1, concentration(NADPH) 2e-05 to 0.0002 M, kcat/Km(NADPH) 3.4e+07 M^-1 s^-1, Km(Oxaloacetate) 4e-05 ± 6e-06 M, Km(NADPH) 4.46e-05 ± 6.9e-06 M, kcat 1520 s^-1
  NADPH + Oxaloacetate + H+ => NADP+ + L-Malate; tissue leaf; activated by Reduced thioredoxin
  NADP+ + L-Malate => Oxaloacetate + H+ + NADPH; tissue leaf; recombinant; pH 7.9, 30 °C; specific enz. activity 0.002767 katal g^-1, kcat 233 s^-1, kcat/Km(L-Malate) 1.941e+08 M^-1 s^-1, concentration(L-Malate) 0.004 to 0.05 M, concentration(NADP+) 0.0008 M, Km(L-Malate) 0.012 ± 0.001 M
  L-Malate + NADP+ => H+ + NADPH + Oxaloacetate; tissue leaf; activated by Reduced thioredoxin
  NADP+ + L-Malate => Oxaloacetate + H+ + NADPH; tissue leaf; activated by Reduced thioredoxin
  H+ + Oxaloacetate + NADPH => L-Malate + NADP+; tissue leaf; activated by Reduced thioredoxin; recombinant; pH 7.9, 30 °C; kcat 2125 s^-1, concentration(Oxaloacetate) 0.00076 M, concentration(NADPH) 0.0002 M
  H+ + NADPH + Oxaloacetate => L-Malate + NADP+; tissue leaf; activated by Reduced thioredoxin
  H+ + Oxaloacetate + NADPH => NADP+ + L-Malate; tissue leaf; activated by Reduced thioredoxin; recombinant; pH 7.9, 30 °C; kcat 2125 s^-1, concentration(Oxaloacetate) 0.0075 M, concentration(NADPH) 0.0002 M
Spinacia oleracea: malate dehydrogenase (NADP+) (EC 1.1.1.82), P07591, MDH (P52426). Source: Kinetic evidence for protein complexes between thioredoxin and NADP-malate dehydrogenase and presence of a thioredoxin binding site at the N-terminus of the enzyme (PMID 8856084).
  H+ + NADPH + Oxaloacetate => NADP+ + L-Malate; tissue leaf; activated by Reduced thioredoxin; rate law Hill Cooperativity; pH 7.9, 30 °C; concentration(Oxaloacetate) 0.05 M, Vmax 0.000115 mol s^-1 g^-1, concentration(Reduced thioredoxin) 0.0055 mg/ml, S_half(Oxaloacetate) 8.3e-05 M, concentration(NADPH) 0.05 M, Hill coefficient(Oxaloacetate) 1.45
  Oxaloacetate + NADPH + H+ => NADP+ + L-Malate; tissue leaf; activated by Reduced thioredoxin; rate law Hill Cooperativity; pH 7.9, 30 °C; concentration(Oxaloacetate) 0.05 M, S_half(NADPH) 8.3e-05 M, Vmax 0.0001317 mol s^-1 g^-1, Hill coefficient(NADPH) 0.94, concentration(Reduced thioredoxin) 0.0055 mg/ml, concentration(NADPH) 0.05 M
Spinacia oleracea: malate dehydrogenase (NADP+) (EC 1.1.1.82), P09856, MDH (P52426). Source: Kinetic evidence for protein complexes between thioredoxin and NADP-malate dehydrogenase and presence of a thioredoxin binding site at the N-terminus of the enzyme (PMID 8856084).
  H+ + Oxaloacetate + NADPH => NADP+ + L-Malate; tissue leaf; activated by Reduced thioredoxin; rate law Hill Cooperativity; pH 7.9, 30 °C; concentration(Reduced thioredoxin) 0.0022 mg/ml, Hill coefficient(Oxaloacetate) 1.73, Vmax 0.0001 mol s^-1 g^-1, concentration(Oxaloacetate) 0.05 M, S_half(Oxaloacetate) 6.5e-05 M, concentration(NADPH) 0.05 M
  Oxaloacetate + NADPH + H+ => L-Malate + NADP+; tissue leaf; activated by Reduced thioredoxin; rate law Hill Cooperativity; pH 7.9, 30 °C; Vmax 0.000125 mol s^-1 g^-1, concentration(NADPH) 0.05 M, concentration(Oxaloacetate) 0.05 M, S_half(Oxaloacetate) 9.3e-05 M, Hill coefficient(Oxaloacetate) 1.57, concentration(Reduced thioredoxin) 0.0055 mg/ml
  Oxaloacetate + H+ + NADPH => L-Malate + NADP+; tissue leaf; activated by Reduced thioredoxin; rate law Hill Cooperativity; pH 7.9, 30 °C; S_half(NADPH) 4e-05 M, Hill coefficient(NADPH) 1.26, concentration(NADPH) 0.05 M, Vmax 0.0001233 mol s^-1 g^-1, concentration(Oxaloacetate) 0.05 M, concentration(Reduced thioredoxin) 0.0055 mg/ml
Spinacia oleracea: malate dehydrogenase (NADP+) (EC 1.1.1.82), MDH (P52426). Source: Structural, immunological and kinetic comparisons of NADP-dependent malate dehydrogenases from spinach (C3) and corn (C4) chloroplasts (PMID 3948869).
  NADP+ + L-Malate => NADPH + H+ + Oxaloacetate; tissue leaf; rate law Michaelis-Menten; pH 8, 30 °C; concentration(unknown compound) 1.56e-08 M, concentration(NADP+) 0.001 M, Km(L-Malate) 0.018 M, kcat 6.7 s^-1, concentration(L-Malate) 0.003 to 0.013 M
  L-Malate + NADP+ => Oxaloacetate + H+ + NADPH; tissue leaf; rate law Michaelis-Menten; pH 8, 30 °C; kcat 6 s^-1, concentration(unknown compound) 1.56e-08 M, concentration(L-Malate) 0.005 M, Km(NADP+) 0.002 M, concentration(NADP+) 0.0002 to 0.001 M
Spinacia oleracea: malate dehydrogenase (NADP+) (EC 1.1.1.82), MDH (P52426). Source: Kinetic evidence for protein complexes between thioredoxin and NADP-malate dehydrogenase and presence of a thioredoxin binding site at the N-terminus of the enzyme (PMID 8856084).
  NADPH + Oxaloacetate + H+ => NADP+ + L-Malate; tissue leaf; activated by Reduced thioredoxin; rate law Hill Cooperativity; pH 7.9, 30 °C; concentration(Reduced thioredoxin) 0.0022 mg/ml, Hill coefficient(Oxaloacetate) 0.69, concentration(NADPH) 0.05 M, concentration(Oxaloacetate) 0.05 M, S_half(Oxaloacetate) 0.000231 M, Vmax 1.5e-05 mol s^-1 g^-1
  H+ + NADPH + Oxaloacetate => L-Malate + NADP+; tissue leaf; activated by Reduced thioredoxin; rate law Hill Cooperativity; pH 7.9, 30 °C; S_half(Oxaloacetate) 0.000101 M, Hill coefficient(Oxaloacetate) 1.09, concentration(Oxaloacetate) 0.05 M, concentration(NADPH) 0.05 M, concentration(Reduced thioredoxin) 0.0055 mg/ml, Vmax 2.167e-05 mol s^-1 g^-1
  H+ + Oxaloacetate + NADPH => L-Malate + NADP+; tissue leaf; activated by Reduced thioredoxin; rate law Hill Cooperativity; pH 7.9, 30 °C; concentration(Oxaloacetate) 0.05 M, concentration(NADPH) 0.05 M, S_half(Oxaloacetate) 0.000148 M, concentration(Reduced thioredoxin) 0.0022 mg/ml, Vmax 1.833e-05 mol s^-1 g^-1, Hill coefficient(Oxaloacetate) 0.85
  NADPH + Oxaloacetate + H+ => NADP+ + L-Malate; tissue leaf; activated by Reduced thioredoxin; rate law Hill Cooperativity; pH 7.9, 30 °C; concentration(Reduced thioredoxin) 0.0055 mg/ml, concentration(Oxaloacetate) 0.05 M, Vmax 3.5e-05 mol s^-1 g^-1, Hill coefficient(Oxaloacetate) 0.65, concentration(NADPH) 0.05 M, S_half(Oxaloacetate) 0.000242 M
  Oxaloacetate + H+ + NADPH => NADP+ + L-Malate; tissue leaf; activated by Reduced thioredoxin; rate law Hill Cooperativity; pH 7.9, 30 °C; S_half(NADPH) 5.5e-05 M, Vmax 2.833e-05 mol s^-1 g^-1, concentration(Reduced thioredoxin) 0.0022 mg/ml, Hill coefficient(NADPH) 1.4, concentration(Oxaloacetate) 0.05 M, concentration(NADPH) 0.05 M
  H+ + Oxaloacetate + NADPH => L-Malate + NADP+; tissue leaf; activated by Reduced thioredoxin; rate law Hill Cooperativity; pH 7.9, 30 °C; Vmax 5.667e-05 mol s^-1 g^-1, Hill coefficient(NADPH) 1.01, concentration(NADPH) 0.05 M, concentration(Reduced thioredoxin) 0.0055 mg/ml, S_half(NADPH) 7.1e-05 M, concentration(Oxaloacetate) 0.05 M
  NADPH + Oxaloacetate + H+ => NADP+ + L-Malate; tissue leaf; activated by Reduced thioredoxin; rate law Hill Cooperativity; pH 7.9, 30 °C; S_half(NADPH) 5.1e-05 M, concentration(Oxaloacetate) 0.05 M, concentration(Reduced thioredoxin) 0.0022 mg/ml, Hill coefficient(NADPH) 1.17, concentration(NADPH) 0.05 M, Vmax 4.167e-05 mol s^-1 g^-1
  NADPH + H+ + Oxaloacetate => NADP+ + L-Malate; tissue leaf; activated by Reduced thioredoxin; rate law Hill Cooperativity; pH 7.9, 30 °C; S_half(NADPH) 6.1e-05 M, concentration(Reduced thioredoxin) 0.0055 mg/ml, Vmax 7.333e-05 mol s^-1 g^-1, concentration(NADPH) 0.05 M, Hill coefficient(NADPH) 1.19, concentration(Oxaloacetate) 0.05 M
  Oxaloacetate + H+ + NADPH => NADP+ + L-Malate; tissue leaf; activated by Reduced thioredoxin; rate law Hill Cooperativity; pH 7.9, 30 °C; Hill coefficient(Reduced thioredoxin) 3.04, concentration(NADPH) 0.05 M, concentration(Oxaloacetate) 0.05 M, concentration(Reduced thioredoxin) 0 to 0.01 mg/ml, Vmax 6.167e-05 mol s^-1 g^-1, S_half(Reduced thioredoxin) 1.5e-07 M
  H+ + NADPH + Oxaloacetate => NADP+ + L-Malate; tissue leaf; activated by Reduced thioredoxin; rate law Hill Cooperativity; pH 7.9, 30 °C; S_half(Reduced thioredoxin) 8.6e-07 M, Vmax 9.333e-05 mol s^-1 g^-1, Hill coefficient(Reduced thioredoxin) 1.82, concentration(NADPH) 0.05 M, concentration(Reduced thioredoxin) 0 to 0.02 mg/ml, concentration(Oxaloacetate) 0.05 M
  NADPH + H+ + Oxaloacetate => NADP+ + L-Malate; tissue leaf; activated by Reduced thioredoxin; rate law Hill Cooperativity; pH 7.9, 30 °C; concentration(NADPH) 0.05 M, Hill coefficient(Reduced thioredoxin) 1.19, S_half(Reduced thioredoxin) 1.33e-06 M, concentration(Reduced thioredoxin) 0 to 0.02 mg/ml, concentration(Oxaloacetate) 0.05 M, Vmax 0.0001767 mol s^-1 g^-1
  Oxaloacetate + NADPH + H+ => NADP+ + L-Malate; tissue leaf; activated by Reduced thioredoxin; rate law Hill Cooperativity; pH 7.9, 30 °C; concentration(Reduced thioredoxin) 0 to 0.02 mg/ml, S_half(Reduced thioredoxin) 2.6e-07 M, concentration(Oxaloacetate) 0.05 M, Vmax 2.5e-05 mol s^-1 g^-1, concentration(NADPH) 0.05 M, Hill coefficient(Reduced thioredoxin) 2.7
  Oxaloacetate + NADPH + H+ => L-Malate + NADP+; tissue leaf; activated by Reduced thioredoxin; rate law Hill Cooperativity; pH 7.9, 30 °C; concentration(Oxaloacetate) 0.05 M, Vmax 3.667e-05 mol s^-1 g^-1, concentration(Reduced thioredoxin) 0 to 0.02 mg/ml, Hill coefficient(Reduced thioredoxin) 1.38, concentration(NADPH) 0.05 M, S_half(Reduced thioredoxin) 1.25e-06 M
Spinacia oleracea: malate dehydrogenase (NADP+) (EC 1.1.1.82), MDH (P52426), P07591. Source: Kinetic evidence for protein complexes between thioredoxin and NADP-malate dehydrogenase and presence of a thioredoxin binding site at the N-terminus of the enzyme (PMID 8856084).
  NADPH + Oxaloacetate + H+ => NADP+ + L-Malate; tissue leaf; activated by Reduced thioredoxin; rate law Hill Cooperativity; pH 7.9, 30 °C; Vmax 8e-05 mol s^-1 g^-1, S_half(Oxaloacetate) 5.1e-05 M, concentration(NADPH) 0.05 M, concentration(Reduced thioredoxin) 0.0022 mg/ml, Hill coefficient(Oxaloacetate) 1.18, concentration(Oxaloacetate) 0.05 M
  NADPH + H+ + Oxaloacetate => L-Malate + NADP+; tissue leaf; activated by Reduced thioredoxin; rate law Hill Cooperativity; pH 7.9, 30 °C; concentration(Oxaloacetate) 0.05 M, S_half(NADPH) 2.9e-05 M, Hill coefficient(NADPH) 1.47, concentration(NADPH) 0.05 M, Vmax 9.667e-05 mol s^-1 g^-1, concentration(Reduced thioredoxin) 0.0022 mg/ml
  Oxaloacetate + H+ + NADPH => L-Malate + NADP+; tissue leaf; activated by Reduced thioredoxin; rate law Hill Cooperativity; pH 7.9, 30 °C; Hill coefficient(Reduced thioredoxin) 0.9, S_half(Reduced thioredoxin) 6.9e-07 M, concentration(NADPH) 0.05 M, concentration(Oxaloacetate) 0.05 M, concentration(Reduced thioredoxin) 0 to 0.025 mg/ml, Vmax 0.0002417 mol s^-1 g^-1
Spinacia oleracea: malate dehydrogenase (NADP+) (EC 1.1.1.82), MDH (P52426), P09856. Source: Kinetic evidence for protein complexes between thioredoxin and NADP-malate dehydrogenase and presence of a thioredoxin binding site at the N-terminus of the enzyme (PMID 8856084).
  Oxaloacetate + NADPH + H+ => NADP+ + L-Malate; tissue leaf; activated by Reduced thioredoxin; rate law Hill Cooperativity; pH 7.9, 30 °C; Vmax 9.833e-05 mol s^-1 g^-1, concentration(Oxaloacetate) 0.05 M, concentration(Reduced thioredoxin) 0.0022 mg/ml, concentration(NADPH) 0.05 M, S_half(NADPH) 5.4e-05 M, Hill coefficient(NADPH) 1.75
  NADPH + H+ + Oxaloacetate => L-Malate + NADP+; tissue leaf; activated by Reduced thioredoxin; rate law Hill Cooperativity; pH 7.9, 30 °C; Vmax 0.000115 mol s^-1 g^-1, S_half(Reduced thioredoxin) 1.7e-07 M, concentration(Oxaloacetate) 0.05 M, Hill coefficient(Reduced thioredoxin) 1.95, concentration(NADPH) 0.05 M, concentration(Reduced thioredoxin) 0 to 0.025 mg/ml
Thermus thermophilus: malate dehydrogenase (EC 1.1.1.37).
  H+ + NADPH + Oxaloacetate => L-Malate + NADP+; rate law Michaelis-Menten; recombinant; pH 7, 30 °C; kcat/Km(NADPH) 1.7e+06 M^-1 s^-1, Km(NADPH) 4.26e-05 ± 5.6e-06 M, kcat 74.2 ± 2.5 s^-1, concentration(NADPH) 2e-06 to 0.0002 M, concentration(Oxaloacetate) 0.025 M
  NADPH + Oxaloacetate + H+ => L-Malate + NADP+; rate law Michaelis-Menten; recombinant; pH 7, 30 °C; Km(Oxaloacetate) 0.0007402 ± 1.36e-05 M, concentration(NADPH) 0.001 M, kcat/Km(Oxaloacetate) 1e+05 M^-1 s^-1, kcat 72.7 ± 0.6 s^-1
Zea mays: malate dehydrogenase (NADP+) (EC 1.1.1.82), P15719. Source: NADP-malate dehydrogenase from leaves of Zea mays: purification and physical, chemical, and kinetic properties (PMID 3341761).
  NADPH + H+ + Oxaloacetate => NADP+ + L-Malate; tissue leaf; rate law Michaelis-Menten; pH 8.5, 25 °C; Km(NADPH) 2.4e-05 M, concentration(Oxaloacetate) 0.00125 M, concentration(unknown compound) 0.0005 to 0.005 mg/ml, concentration(NADPH) 2e-06 to 0.0004 M, specific enz. activity 0.01 mol s^-1 g^-1, Vmax 0.0115 mol s^-1 g^-1
  H+ + NADPH + Oxaloacetate => NADP+ + L-Malate; tissue leaf; rate law Michaelis-Menten; pH 8.5, 25 °C; Km(Oxaloacetate) 5.6e-05 M, Vmax 0.01483 mol s^-1 g^-1, concentration(NADPH) 0.0002 M, concentration(Oxaloacetate) 5e-06 to 0.0005 M, specific enz. activity 0.01017 mol s^-1 g^-1, concentration(unknown compound) 0.0005 to 0.005 mg/ml
  L-Malate + NADP+ => H+ + Oxaloacetate + NADPH; tissue leaf; rate law Hill Cooperativity; pH 8.5, 25 °C; concentration(L-Malate) 0.05 M, concentration(NADP+) 2e-06 to 5e-05 M, Hill coefficient(NADP+) 1.56, concentration(unknown compound) 0.0005 to 0.005 mg/ml, Vmax 0.00155 mol s^-1 g^-1
  L-Malate + NADP+ => H+ + Oxaloacetate + NADPH; tissue leaf; rate law Allosteric feedback inhibition; pH 8.5, 25 °C; concentration(L-Malate) 0.0002 to 0.1 M, specific enz. activity 0.00145 mol s^-1 g^-1, Km(L-Malate) 0.032 M, concentration(NADP+) 0.001 M, Vmax 0.004 mol s^-1 g^-1, concentration(unknown compound) 0.0005 to 0.005 mg/ml
  L-Malate + NADP+ => H+ + Oxaloacetate + NADPH; tissue leaf; rate law Michaelis-Menten; pH 8.5, 25 °C; Km(NADP+) 7.3e-05 M, Vmax 0.00155 mol s^-1 g^-1, concentration(NADP+) 5e-05 to 0.002 M, concentration(L-Malate) 0.05 M, concentration(unknown compound) 0.0005 to 0.005 mg/ml, specific enz. activity 0.001367 mol s^-1 g^-1
Zea mays: malate dehydrogenase (NADP+) (EC 1.1.1.82), P15719. Source: Structural, immunological and kinetic comparisons of NADP-dependent malate dehydrogenases from spinach (C3) and corn (C4) chloroplasts (PMID 3948869).
  NADPH + Oxaloacetate + H+ => NADP+ + L-Malate; tissue leaf; rate law Michaelis-Menten; pH 8, 30 °C; concentration(unknown compound) 3.04e-10 M, concentration(NADPH) 8e-05 to 0.00032 M, Km(Oxaloacetate) 0.000214 M, concentration(Oxaloacetate) 5e-05 to 0.0002 M, kcat 955 s^-1
  Oxaloacetate + H+ + NADPH => NADP+ + L-Malate; tissue leaf; rate law Michaelis-Menten; pH 8, 30 °C; Km(NADPH) 0.000195 M, concentration(unknown compound) 3.04e-10 M, kcat 955 s^-1, concentration(Oxaloacetate) 5e-05 to 0.0002 M, concentration(NADPH) 8e-05 to 0.00032 M
  L-Malate + NADP+ => H+ + NADPH + Oxaloacetate; tissue leaf; rate law Michaelis-Menten; pH 8, 30 °C; concentration(NADP+) 0.001 M, kcat 2.9 s^-1, Km(L-Malate) 0.075 M, concentration(L-Malate) 0.003 to 0.013 M, concentration(unknown compound) 2.96e-09 M
  NADP+ + L-Malate => H+ + NADPH + Oxaloacetate; tissue leaf; rate law Michaelis-Menten; pH 8, 30 °C; concentration(L-Malate) 0.005 M, kcat 2.9 s^-1, concentration(unknown compound) 2.96e-09 M, Km(NADP+) 0.00126 M, concentration(NADP+) 0.0002 to 0.001 M